GAL83 (SGD:S000000829)
GO-CAM causal activity model. Organism: Saccharomyces cerevisiae S288C.

Annotated activities:
- GAL83 acts in signal transduction [genetic interaction: PMID 10990457]
- GAL83 acts in regulation of protein-containing complex assembly [genetic interaction: PMID 9121458]
- GAL83 acts in cell adhesion [mutant phenotype: PMID 12556493]
- GAL83 acts in invasive growth in response to glucose limitation [mutant phenotype: PMID 12556493]
Other statements:
- GAL83 (contributes to AMP-activated protein kinase activity) [genetic interaction: PMID 10990457]
- GAL83 (located in cytoplasm) [direct assay: PMID 17237508]
- GAL83 (located in nuclear envelope lumen) [direct assay: PMID 17237508]
- GAL83 (located in nucleus) [direct assay: PMID 11331606]
- GAL83 (part of nucleotide-activated protein kinase complex) [direct assay: PMID 12393914]